Organism: Homo sapiens
Source: UniProt tissue, tissue

Members (56):
AAAS, AANAT, AGR2, ARFGAP3, ARHGEF5, ARTN, ASIC4, ATG9B, B3GNT5, BIVM, CHRNA9, CHST12, CHST14, CHST8, CHST9, CTH, CYP26A1, EMC10, ESR1, GHRHR, HIF1A, HMGN3, HSD17B7, IGSF1, LANCL1, LHB, LMBR1L, LUC7L3, MAPK8IP2, MIR7-3HG, NEURL1, NPBWR1, NPBWR2, NPHP1, OSGEPL1, P2RX2, PAQR9, PCOLCE2, PDCD5, PDE10A, PLD6, PLVAP, PNPLA5, PRLHR, PROKR1, PROKR2, PTCHD1, RABAC1, RBP1, RIC3
RWDD3, SLC6A14, SPTBN5, SUPT20H, TSPOAP1, WDR19

Category: Pituitary gland